Regulation of CUL5, JAG-NOTCH, TNKS2, and PTEN-PI3K-AKT cell signaling by members of miR-17~92 and miR-106a~363 clusters in cervical cancer
Families of microRNAs Expressed in Clusters Regulate Cell Signaling in Cervical Cancer. Luis Steven Servín-González, et al. Int J Mol Sci. 2015 Jun;16(6):12773-12790. PMC4490472, F2

Regulation of CUL5, JAG-NOTCH, TNKS2, and PTEN-PI3K-AKT cell signaling by members of miR-17~92 and miR-106a~363 clusters in cervical cancer. E3 ubiquitin ligase complexes formed by CUL5-E2-SOCS-JAK2/3 and CUL1-skp1-skip2-E47-E2 are activated by Abs2 and SOCS interchange potentiated through JAG1-NOTCH axis. The cell signaling of GS3K-catenin-APC-AXIN-1-TCF/LEF is activated by AXIN-1 inhibition, which triggers the JAG1-NOTCH pathway, which in turn accelerates the interchange of SOCS by Abs2. Additionally, CUL1-skp1-skip2-E47-E2 is activated by phosphorylation of E47 via Ras-Raf-MEK-1-ERK1/2. The miR-19a and miR-19b grouped in the clusters miR17~92 and miR106a~363 downregulated CUL5, increasing proliferation, migration, and invasion and diminishing apoptosis. MiR-20a, a member of the cluster miR17~92, increases TNK2 expression that in turn inhibits AXIN-1, activating TCF/LEF, inducing JAG1-NOTCH1 signaling. Another member of the clusters miR17~92 and miR106a~363, miR-92, hinders PTEN expression, supporting PI3K-PDK1-AKT1 signaling thereby spreading proliferation, migration, invasion, and constraining apoptosis. In bold are the miRNAs with effect on genes with validated experimental data.

Automatic matches of the figure's words to Homo sapiens gene names (unchecked): LRP5, PTEN, CTNNB1, APC, MIR9-2, TNKS, JAG1, PDK1, LEP, CUL5, MTOR, JAK2, SKP2, CUL1
